Nodes linking the enriched KEGG pathway by hub genes
The potential regulatory mechanisms of the gonadotropin-releasing hormone in gonadotropin transcriptions identified with bioinformatics analyses. Wei Xiang, et al. Reprod Biol Endocrinol. 2017;15:46. PMC5474292, F3

Nodes linking the enriched KEGG pathway by hub genes. Hexagon represents each pathway. Round circle indicates hub genes. Pink hexagons represent up-regulated signalling pathway, and green hexagons represent down-regulated signalling pathway

Automatic matches of the figure's words to Homo sapiens gene names (unchecked): SERPINE1, EGFR, PTK2B, MDM2, NR4A1, GADD45B, PRL, RPS6KA2, IL4, NFKB2, MAP2K6, MYC, JUN, FOS, IRS1, NOS2, PPARG, EDNRB, LMNA, INSR, TK1, MYH9, BID, PLK1, CDK2, BTRC
